MNXR180410: Lumped Palmitate (16:0) Synthesis

Reaction: hexadecanoate (MNXM108) + 7 ADP (MNXM40333) + 14 NADP(+) (MNXM5) + 8 CoA (MNXM727276) + 7 phosphate (MNXM9) + 6 H2O (WATER) = 8 acetyl-CoA (MNXM1104266) + 7 ATP (MNXM3) + 14 NADPH (MNXM738702)
Not balanced or not checked.
Compounds:
- hexadecanoate (MNXM108; chebi:7896), C16H31O2, charge -1, SMILES CCCCCCCCCCCCCCCC(=O)[O-]
- ADP (MNXM40333; chebi:456216), C10H12N5O10P2, charge -3, SMILES NC1=NC=NC2=C1N=CN2[C@@H]1O[C@H](COP(=O)([O-])OP(=O)([O-])[O-])[C@@H](O)[C@H]1O
- NADP(+) (MNXM5; chebi:58349), C21H25N7O17P3, charge -3, SMILES NC(=O)C1=CC=C[N+]([C@@H]2O[C@H](COP(=O)([O-])OP(=O)([O-])OC[C@H]3O[C@@H](N4C=NC5=C4N=CN=C5N)[C@H](OP(=O)([O-])[O-])[C@@H]3O)[C@@H](O)[C@H]2O)=C1
- CoA (MNXM727276; chebi:57287), C21H32N7O16P3S, charge -4, SMILES CC(C)(COP(=O)([O-])OP(=O)([O-])OC[C@H]1O[C@@H](N2C=NC3=C2N=CN=C3N)[C@H](O)[C@@H]1OP(=O)([O-])[O-])[C@@H](O)C(=O)NCCC(=O)NCCS
- phosphate (MNXM9; chebi:43474), HO4P, charge -2, SMILES [H]OP(=O)([O-])[O-]
- H2O (WATER; mnx:WATER), H2O, charge 0, SMILES [H]O[H]
- acetyl-CoA (MNXM1104266; chebi:57288), C23H34N7O17P3S, charge -4, SMILES CC(=O)SCCNC(=O)CCNC(=O)[C@H](O)C(C)(C)COP(=O)([O-])OP(=O)([O-])OC[C@H]1O[C@@H](N2C=NC3=C2N=CN=C3N)[C@H](O)[C@@H]1OP(=O)([O-])[O-]
- ATP (MNXM3; chebi:30616), C10H12N5O13P3, charge -4, SMILES NC1=NC=NC2=C1N=CN2[C@@H]1O[C@H](COP(=O)([O-])OP(=O)([O-])OP(=O)([O-])[O-])[C@@H](O)[C@H]1O
- NADPH (MNXM738702; chebi:57783), C21H26N7O17P3, charge -4, SMILES NC(=O)C1=CN([C@@H]2O[C@H](COP(=O)([O-])OP(=O)([O-])OC[C@H]3O[C@@H](N4C=NC5=C4N=CN=C5N)[C@H](OP(=O)([O-])[O-])[C@@H]3O)[C@@H](O)[C@H]2O)C=CC1

The same reaction in each source database:
- ModelSEED rxn33898 (Lumped Palmitate (16:0) Synthesis; JM_Cre_180): 7 ATP + 14 NADPH + 8 Acetyl-CoA + 14 H+ = 6 H2O + 14 NADP + 7 ADP + 7 Phosphate + 8 CoA + Palmitate
